Organism: Listeria monocytogenes serotype 4b (strain CLIP80459)

Sub-pathway: glycerone phosphate from L-rhamnose
Step 1 of 3: L-rhamnose isomerase, gene rhaA (Lm4b_02820), UniProt C1L0I1, EC 5.3.1.14
  L-rhamnopyranose = L-rhamnulose [RHEA:23160]
  Cofactors: Mn(2+)
  Location: Cytoplasm
  Evidence for the pathway: by sequence model
Step 2 of 3: Rhamnulokinase, gene rhaB (Lm4b_02821), UniProt C1L0I2, EC 2.7.1.5
  L-rhamnulose + ATP = L-rhamnulose 1-phosphate + ADP + H(+) [RHEA:20117]
  Cofactors: Mg(2+)
  Evidence for the pathway: by sequence model
Step 3 of 3: Rhamnulose-1-phosphate aldolase, gene rhaD (Lm4b_02819), UniProt C1L0I0, EC 4.1.2.19
  L-rhamnulose 1-phosphate = (S)-lactaldehyde + dihydroxyacetone phosphate [RHEA:19689]
  Cofactors: Zn(2+)
  Location: Cytoplasm
  Evidence for the pathway: by sequence model

Pathway: L-rhamnose degradation (carbohydrate degradation) in Listeria monocytogenes serotype 4b (strain CLIP80459).
